PARP-1 overactivation and subsequent events
Mechanistic Insight into DNA Damage and Repair in Ischemic Stroke: Exploiting the Base Excision Repair Pathway as a Model of Neuroprotection. Peiying Li, et al. Antioxid Redox Signal. 2011 May 15;14(10):1905-1918. PMC3078503, F3

PARP-1 overactivation and subsequent events. PARP-1 recognizes DNA breaks, especially SSB, and activates downstream signaling events. PARP-1 overactivation causes mitochondrial Ca2+ dysregulation, either by increased PAR polymer formation or NAD+ depletion. Ca2+ dysregulation activates mitochondrial calpain, which truncates AIF. tAIF translocates to the nucleus where it causes DNA fragmentation and neuronal death. Activated calpain may also activate mitochondrial translocation of Bax and facilitate the release of AIF from mitochondria. MPT, mitochondrial permeability transition pore; NAD+, nicotinamide adenine dinucleotide; PAR, poly(ADP-ribose); SSB, single-strand break; tAIF, truncated AIF.

Automatic matches of the figure's words to Homo sapiens gene names (unchecked): SSB, AIFM1, JTB, TIPARP, IL32
